# d-Limonene (JAN)
KEGG drug D00194
Also called: Limonene

[Properties]
  Formula: C10H16
  Exact mass: 136.1252
  Mol weight: 136.23

[Efficacy]
  Pharmaceutic aid (flavor)

[Comment]
  Same as: C06099

[Cross-references]
  CAS: 5989-27-5
  PubChem: 7847262
  ChEBI: 15382
  LigandBox: D00194
  J-GLOBAL: J9.591E
